Organism: Homo sapiens
Source: TopDB, membrane

Members (61):
ABCB10, ABCB7, ABCB8, AFG3L2, ATP5MF, ATP5PB, BCL2L1, COA1, COA3, COX4I1, COX6A1, COX6C, COX7A2, COX7B, COX8A, CYC1, DNAJC15, GHITM, IMMT, MCU, MCUR1, MRS2, MT-ATP6, MT-CO1, MT-CO2, MT-CO3, MT-CYB, MT-ND1, MT-ND2, MT-ND3, MT-ND4, MT-ND4L, MT-ND5, MT-ND6, NDUFA1, NDUFA11, NDUFA13, NDUFA4, NDUFB11, NDUFB2, NDUFB6, NDUFB8, NDUFC1, NNT, OPA1, PHB2, SCO2, SDHC, SDHD, SLC25A31
SLC25A4, SLC25A5, SLC25A6, SMDT1, SPG7, TIMM22, TIMM29, UCP1, UQCR10, UQCR11, UQCRQ

Category: Matrix